Resveratrol (part 5 of 38)
Homo sapiens, Comparative Toxicogenomics Database, MeSH D000077185

- [Plant Extracts co-treated with Resveratrol] results in decreased expression of BICRAL mRNA (PMID 23557933)
- [Plant Extracts co-treated with Resveratrol] results in increased expression of BICRAL mRNA (PMID 23557933)
- [Plant Extracts co-treated with Resveratrol] results in increased expression of BID mRNA (PMID 23557933)
- [Resveratrol co-treated with TNFSF10 protein] results in increased cleavage of BID protein (PMID 20097879)
- [Resveratrol results in increased activity of CASP8 protein] which results in increased cleavage of BID protein (PMID 18276737, 19423619)
- [TNFSF10 protein co-treated with Resveratrol] results in increased cleavage of BID protein (PMID 18222423)
- [Coumestrol co-treated with Resveratrol] results in decreased expression of BIK mRNA (PMID 19167446)
- [Plant Extracts co-treated with Resveratrol] results in increased expression of BIN3 mRNA (PMID 23557933)
- [Plant Extracts co-treated with Resveratrol] results in increased expression of BIRC2 mRNA (PMID 23557933)
- Resveratrol inhibits the reaction [Oxygen deficiency results in increased expression of BIRC2 protein] (PMID 23452621)
- Resveratrol promotes the reaction [SIRT1 protein binds to BIRC3 promoter] (PMID 15152190)
- [2,5,7,8-tetramethyl-2R-(4R,8R,12-trimethyltridecyl)chroman-6-yloxy acetic acid co-treated with methylselenic acid co-treated with Resveratrol] results in decreased expression of BIRC5 protein (PMID 18444175)
- [Coumestrol co-treated with Resveratrol] results in increased expression of BIRC5 mRNA (PMID 19167446)
- Erlotinib Hydrochloride promotes the reaction [Resveratrol results in decreased expression of BIRC5 protein] (PMID 25895606)
- [Plant Extracts co-treated with Resveratrol] results in decreased expression of BIRC5 mRNA (PMID 23557933)
- pyrrolidine dithiocarbamic acid inhibits the reaction [Resveratrol results in increased expression of BIRC5 mRNA] (PMID 21161674)
- [Resveratrol co-treated with Quercetin] results in decreased expression of BIRC5 mRNA (PMID 23530649)
- [Resveratrol co-treated with Quercetin] results in decreased expression of BIRC5 protein (PMID 23530649)
- [Resveratrol co-treated with Sorafenib] results in decreased expression of BIRC5 protein (PMID 26911335)
- Resveratrol inhibits the reaction [Oxygen deficiency results in increased expression of BIRC5 protein] (PMID 23452621)
- Resveratrol promotes the reaction [Erlotinib Hydrochloride results in decreased expression of BIRC5 protein] (PMID 25895606)
- [Plant Extracts co-treated with Resveratrol] results in decreased expression of BLCAP mRNA (PMID 23557933)
- [Coumestrol co-treated with Resveratrol] results in increased expression of BLM mRNA (PMID 19167446)
- [Coumestrol co-treated with Resveratrol] results in decreased expression of BLNK mRNA (PMID 19167446)
- [Lipopolysaccharides co-treated with Resveratrol] results in decreased expression of BLNK mRNA (PMID 26667767)
- [Plant Extracts co-treated with Resveratrol] results in increased expression of BLOC1S2 mRNA (PMID 23557933)
- [Plant Extracts co-treated with Resveratrol] results in increased expression of BLTP2 mRNA (PMID 23557933)
- [Plant Extracts co-treated with Resveratrol] results in increased expression of BLTP3B mRNA (PMID 23557933)
- [Coumestrol co-treated with Resveratrol] results in decreased expression of BMERB1 mRNA (PMID 19167446)
- [Coumestrol co-treated with Resveratrol] results in decreased expression of BMF mRNA (PMID 19167446)
- [Plant Extracts co-treated with Resveratrol] results in decreased expression of BMP10 mRNA (PMID 23557933)
- [Plant Extracts co-treated with Resveratrol] results in decreased expression of BMP15 mRNA (PMID 23557933)
- AG 1879 inhibits the reaction [Resveratrol promotes the reaction [ESR1 protein binds to BMP2 promoter]] (PMID 17513867)
- AG 1879 inhibits the reaction [Resveratrol results in increased expression of BMP2 protein] (PMID 17513867)
- FOXA1 protein promotes the reaction [Resveratrol results in increased expression of BMP2 protein] (PMID 17513867)
- Fulvestrant inhibits the reaction [Resveratrol promotes the reaction [ESR1 protein binds to BMP2 promoter]] (PMID 17513867)
- Fulvestrant inhibits the reaction [Resveratrol results in increased expression of BMP2 mRNA] (PMID 17513867)
- Resveratrol inhibits the reaction [TNF protein results in increased expression of BMP2 mRNA] (PMID 16973825)
- Resveratrol promotes the reaction [ESR1 protein binds to BMP2 promoter] (PMID 17513867)
- Tamoxifen inhibits the reaction [Resveratrol promotes the reaction [ESR1 protein binds to BMP2 promoter]] (PMID 17513867)
- [Lipopolysaccharides co-treated with Resveratrol] results in decreased expression of BMP2K mRNA (PMID 26667767)
- [Plant Extracts co-treated with Resveratrol] results in increased expression of BMP2K mRNA (PMID 23557933)
- [Coumestrol co-treated with Resveratrol] results in increased expression of BMP5 mRNA (PMID 19167446)
- [Coumestrol co-treated with Resveratrol] results in decreased expression of BMP7 mRNA (PMID 19167446)
- [Plant Extracts co-treated with Resveratrol] results in decreased expression of BMP7 mRNA (PMID 23557933)
- Resveratrol promotes the reaction [BMP7 protein results in increased chemical synthesis of Proteoglycans] (PMID 22252971)
- [Plant Extracts co-treated with Resveratrol] results in decreased expression of BMP8B mRNA (PMID 23557933)
- [Coumestrol co-treated with Resveratrol] results in decreased expression of BMPR2 mRNA (PMID 19167446)
- [Plant Extracts co-treated with Resveratrol] results in increased expression of BNIP2 mRNA (PMID 23557933)
- [Plant Extracts co-treated with Resveratrol] results in decreased expression of BOC mRNA (PMID 23557933)
- [Plant Extracts co-treated with Resveratrol] results in increased expression of BOD1L mRNA (PMID 23557933)
- [Coumestrol co-treated with Resveratrol] results in increased expression of BORA mRNA (PMID 19167446)
- [Plant Extracts co-treated with Resveratrol] results in increased expression of BORA mRNA (PMID 23557933)
- [Plant Extracts co-treated with Resveratrol] results in decreased expression of BPESC1 mRNA (PMID 23557933)
- [Plant Extracts co-treated with Resveratrol] results in decreased expression of BPIFB1 mRNA (PMID 23557933)
- [Plant Extracts co-treated with Resveratrol] results in decreased expression of BPIFB3 mRNA (PMID 23557933)
- [Plant Extracts co-treated with Resveratrol] results in increased expression of BPNT2 mRNA (PMID 23557933)
- [Plant Extracts co-treated with Resveratrol] results in increased expression of BRAP mRNA (PMID 23557933)
- [Coumestrol co-treated with Resveratrol] results in increased expression of BRCA1 mRNA (PMID 19167446)
- PARP1 protein affects the reaction [Resveratrol results in increased expression of BRCA1 protein] (PMID 25533949)
- [Plant Extracts co-treated with Resveratrol] results in increased expression of BRCA1 mRNA (PMID 23557933)
- Resveratrol affects the expression of and affects the phosphorylation of BRCA1 protein (PMID 19559722)
- Resveratrol inhibits the reaction [[Estradiol co-treated with Tetrachlorodibenzodioxin] promotes the reaction [DNMT1 protein binds to BRCA1 promoter]] (PMID 20631324)
- Resveratrol inhibits the reaction [[Estradiol co-treated with Tetrachlorodibenzodioxin] promotes the reaction [MBD2 protein binds to BRCA1 promoter]] (PMID 20631324)
- Resveratrol inhibits the reaction [Tetrachlorodibenzodioxin promotes the reaction [DNMT1 protein binds to BRCA1 promoter]] (PMID 22197621)
- Resveratrol inhibits the reaction [Tetrachlorodibenzodioxin promotes the reaction [DNMT3A protein binds to BRCA1 promoter]] (PMID 22197621)
- Resveratrol inhibits the reaction [Tetrachlorodibenzodioxin promotes the reaction [DNMT3B protein binds to BRCA1 promoter]] (PMID 22197621)
- Resveratrol inhibits the reaction [Tetrachlorodibenzodioxin promotes the reaction [MBD2 protein binds to BRCA1 promoter]] (PMID 22197621)
- Resveratrol inhibits the reaction [Tetrachlorodibenzodioxin results in decreased expression of BRCA1 mRNA] (PMID 22197621)
- Resveratrol inhibits the reaction [Tetrachlorodibenzodioxin results in decreased expression of BRCA1 protein] (PMID 20631324, 22197621)
- Resveratrol inhibits the reaction [Tetrachlorodibenzodioxin results in increased methylation of BRCA1 promoter] (PMID 22197621)
- STF-118804 inhibits the reaction [Resveratrol results in increased expression of BRCA1 protein] (PMID 25533949)
- [Coumestrol co-treated with Resveratrol] results in increased expression of BRCA2 mRNA (PMID 19167446)
- [Plant Extracts co-treated with Resveratrol] results in increased expression of BRCA2 mRNA (PMID 23557933)
- [Plant Extracts co-treated with Resveratrol] results in increased expression of BRCC3 mRNA (PMID 23557933)
- [Plant Extracts co-treated with Resveratrol] results in decreased expression of BRD3 mRNA (PMID 23557933)
- [Plant Extracts co-treated with Resveratrol] results in increased expression of BRD9 mRNA (PMID 23557933)
- [Plant Extracts co-treated with Resveratrol] results in decreased expression of BRINP1 mRNA (PMID 23557933)
- [Plant Extracts co-treated with Resveratrol] results in decreased expression of BRINP3 mRNA (PMID 23557933)
- [Plant Extracts co-treated with Resveratrol] results in increased expression of BRWD1 mRNA (PMID 23557933)
- [Plant Extracts co-treated with Resveratrol] results in increased expression of BRWD3 mRNA (PMID 23557933)
- 2-chloro-5-nitrobenzanilide inhibits the reaction [Resveratrol inhibits the reaction [Tetradecanoylphorbol Acetate results in increased expression of BSG protein]] (PMID 17055343)
- 2-chloro-5-nitrobenzanilide inhibits the reaction [Resveratrol results in decreased expression of BSG protein] (PMID 17007354)
- Resveratrol inhibits the reaction [BSG protein results in increased expression of and results in increased secretion of IL18 protein] (PMID 19561311)
- Resveratrol inhibits the reaction [BSG protein results in increased expression of IL18 mRNA] (PMID 19561311)
- Resveratrol inhibits the reaction [IL18 protein results in increased expression of BSG mRNA] (PMID 19561311)
- Resveratrol inhibits the reaction [Tetradecanoylphorbol Acetate results in increased expression of BSG] (PMID 18647594)
- Resveratrol inhibits the reaction [Tetradecanoylphorbol Acetate results in increased expression of BSG protein] (PMID 17055343)
- [Plant Extracts co-treated with Resveratrol] results in decreased expression of BSX mRNA (PMID 23557933)
- [Plant Extracts co-treated with Resveratrol] results in increased expression of BTBD3 mRNA (PMID 23557933)
- [Coumestrol co-treated with Resveratrol] results in decreased expression of BTG1 mRNA (PMID 19167446)
- [Coumestrol co-treated with Resveratrol] results in decreased expression of BTG2 mRNA (PMID 19167446)
- [Plant Extracts co-treated with Resveratrol] results in increased expression of BTK mRNA (PMID 23557933)
- Resveratrol inhibits the reaction [COL1A1 protein promotes the reaction [PTPN11 protein binds to BTK protein]] (PMID 26482867)
- Resveratrol inhibits the reaction [COL1A1 protein results in increased phosphorylation of BTK protein] (PMID 26482867)
- [Plant Extracts co-treated with Resveratrol] results in decreased expression of BTN1A1 mRNA (PMID 23557933)
- [Plant Extracts co-treated with Resveratrol] results in increased expression of BTN2A2 mRNA (PMID 23557933)
- [Plant Extracts co-treated with Resveratrol] results in decreased expression of BTNL3 mRNA (PMID 23557933)
- [Plant Extracts co-treated with Resveratrol] results in decreased expression of BTNL9 mRNA (PMID 23557933)
- [Coumestrol co-treated with Resveratrol] results in increased expression of BUB1 mRNA (PMID 19167446)
- [Coumestrol co-treated with Resveratrol] results in increased expression of BUB1B mRNA (PMID 19167446)
- [Plant Extracts co-treated with Resveratrol] results in increased expression of BUD13 mRNA (PMID 23557933)
- [Plant Extracts co-treated with Resveratrol] results in increased expression of BXDC2 mRNA (PMID 23557933)
- [Lipopolysaccharides co-treated with Resveratrol] results in decreased expression of BZW1 mRNA (PMID 26667767)
- [Plant Extracts co-treated with Resveratrol] results in decreased expression of C10ORF120 mRNA (PMID 23557933)
- [Plant Extracts co-treated with Resveratrol] results in increased expression of C10ORF88 mRNA (PMID 23557933)
- [Plant Extracts co-treated with Resveratrol] results in decreased expression of C11ORF16 mRNA (PMID 23557933)
- [Plant Extracts co-treated with Resveratrol] results in decreased expression of C11ORF42 mRNA (PMID 23557933)
- [Plant Extracts co-treated with Resveratrol] results in decreased expression of C11ORF86 mRNA (PMID 23557933)
- [Plant Extracts co-treated with Resveratrol] results in decreased expression of C11ORF87 mRNA (PMID 23557933)
- [Plant Extracts co-treated with Resveratrol] results in decreased expression of C12ORF50 mRNA (PMID 23557933)
- [Plant Extracts co-treated with Resveratrol] results in increased expression of C14ORF119 mRNA (PMID 23557933)
- [Plant Extracts co-treated with Resveratrol] results in decreased expression of C14ORF132 mRNA (PMID 23557933)
- [Plant Extracts co-treated with Resveratrol] results in decreased expression of C14ORF180 mRNA (PMID 23557933)
- [Plant Extracts co-treated with Resveratrol] results in decreased expression of C14ORF93 mRNA (PMID 23557933)
- [Plant Extracts co-treated with Resveratrol] results in increased expression of C14ORF93 mRNA (PMID 23557933)
- [Plant Extracts co-treated with Resveratrol] results in decreased expression of C15ORF32 mRNA (PMID 23557933)
- [Plant Extracts co-treated with Resveratrol] results in decreased expression of C15ORF62 mRNA (PMID 23557933)
- [Plant Extracts co-treated with Resveratrol] results in decreased expression of C16ORF54 mRNA (PMID 23557933)
- [Plant Extracts co-treated with Resveratrol] results in decreased expression of C16ORF86 mRNA (PMID 23557933)
- [Plant Extracts co-treated with Resveratrol] results in decreased expression of C16ORF89 mRNA (PMID 23557933)
- [Plant Extracts co-treated with Resveratrol] results in decreased expression of C16ORF92 mRNA (PMID 23557933)
- [Plant Extracts co-treated with Resveratrol] results in decreased expression of C19ORF67 mRNA (PMID 23557933)
- [Plant Extracts co-treated with Resveratrol] results in increased expression of C1GALT1C1 mRNA (PMID 23557933)
- [Coumestrol co-treated with Resveratrol] results in decreased expression of C1ORF115 mRNA (PMID 19167446)
- [Plant Extracts co-treated with Resveratrol] results in decreased expression of C1ORF116 mRNA (PMID 23557933)
- [Plant Extracts co-treated with Resveratrol] results in increased expression of C1ORF50 mRNA (PMID 23557933)
- [Plant Extracts co-treated with Resveratrol] results in increased expression of C1ORF52 mRNA (PMID 23557933)
- [Plant Extracts co-treated with Resveratrol] results in decreased expression of C1ORF56 mRNA (PMID 23557933)
- [Plant Extracts co-treated with Resveratrol] results in decreased expression of C1QL1 mRNA (PMID 23557933)
- [Plant Extracts co-treated with Resveratrol] results in decreased expression of C1QL3 mRNA (PMID 23557933)
- [Plant Extracts co-treated with Resveratrol] results in decreased expression of C1QL4 mRNA (PMID 23557933)
- [Plant Extracts co-treated with Resveratrol] results in decreased expression of C1QTNF1 mRNA (PMID 23557933)
- [Plant Extracts co-treated with Resveratrol] results in decreased expression of C1QTNF4 mRNA (PMID 23557933)
- [Plant Extracts co-treated with Resveratrol] results in decreased expression of C1QTNF5 mRNA (PMID 23557933)
- [Plant Extracts co-treated with Resveratrol] results in decreased expression of C1QTNF8 mRNA (PMID 23557933)
- [Plant Extracts co-treated with Resveratrol] results in decreased expression of C20ORF181 mRNA (PMID 23557933)
- [Plant Extracts co-treated with Resveratrol] results in decreased expression of C20ORF204 mRNA (PMID 23557933)
- [Plant Extracts co-treated with Resveratrol] results in increased expression of C21ORF91 mRNA (PMID 23557933)
- [Plant Extracts co-treated with Resveratrol] results in increased expression of C2CD2 mRNA (PMID 23557933)
- [Plant Extracts co-treated with Resveratrol] results in increased expression of C2CD3 mRNA (PMID 23557933)
- [Plant Extracts co-treated with Resveratrol] results in decreased expression of C2CD4C mRNA (PMID 23557933)
- [Plant Extracts co-treated with Resveratrol] results in decreased expression of C2ORF66 mRNA (PMID 23557933)
- [Coumestrol co-treated with Resveratrol] results in increased expression of C2ORF69 mRNA (PMID 19167446)
- [Plant Extracts co-treated with Resveratrol] results in decreased expression of C3ORF22 mRNA (PMID 23557933)
- [Plant Extracts co-treated with Resveratrol] results in increased expression of C3ORF38 mRNA (PMID 23557933)
- [Lipopolysaccharides co-treated with Resveratrol] results in decreased expression of C3ORF52 mRNA (PMID 26667767)
- [Plant Extracts co-treated with Resveratrol] results in increased expression of C3ORF62 mRNA (PMID 23557933)
- [Plant Extracts co-treated with Resveratrol] results in decreased expression of C3ORF70 mRNA (PMID 23557933)
- [Coumestrol co-treated with Resveratrol] results in increased expression of C4ORF46 mRNA (PMID 19167446)
- Resveratrol analog inhibits the reaction [[Cytochalasin B co-treated with C5 protein] results in increased phosphorylation of and results in increased activity of MAPK1 protein] (PMID 18776917)
- Resveratrol analog inhibits the reaction [[Cytochalasin B co-treated with C5 protein] results in increased phosphorylation of and results in increased activity of MAPK3 protein] (PMID 18776917)
- Resveratrol analog inhibits the reaction [[Cytochalasin B co-treated with C5 protein] results in increased secretion of EPO protein] (PMID 18776917)
- Resveratrol inhibits the reaction [[C5 protein results in increased activity of and results in increased localization of SPHK1 protein] which results in increased abundance of Calcium] (PMID 19284563, 19346296)
- Resveratrol inhibits the reaction [C5 protein results in increased activity of RELA protein] (PMID 19284563, 19346296)
- Resveratrol inhibits the reaction [C5 protein results in increased expression of CCL3 protein] (PMID 19284563, 19346296)
- Resveratrol inhibits the reaction [C5 protein results in increased expression of IL1B protein] (PMID 19284563, 19346296)
- Resveratrol inhibits the reaction [C5 protein results in increased expression of IL6 protein] (PMID 19284563, 19346296)
- Resveratrol inhibits the reaction [C5 protein results in increased expression of TNF protein] (PMID 19284563, 19346296)
- Resveratrol inhibits the reaction [C5 protein results in increased phosphorylation of and results in increased activity of MAPK1 protein] (PMID 19346296)
- Resveratrol inhibits the reaction [C5 protein results in increased phosphorylation of and results in increased activity of MAPK3 protein] (PMID 19346296)
- Resveratrol results in decreased activity of [C5 protein results in increased localization of and results in increased activity of PLD1 protein] (PMID 19284563)
- [Resveratrol results in decreased activity of SPHK1 protein] inhibits the reaction [C5 protein results in increased activity of RELA protein] (PMID 19284563)
- [Plant Extracts co-treated with Resveratrol] results in increased expression of C5ORF15 mRNA (PMID 23557933)
- [Plant Extracts co-treated with Resveratrol] results in increased expression of C5ORF22 mRNA (PMID 23557933)
- [Plant Extracts co-treated with Resveratrol] results in decreased expression of C6ORF15 mRNA (PMID 23557933)
- [Plant Extracts co-treated with Resveratrol] results in decreased expression of C6ORF52 mRNA (PMID 23557933)
- [Plant Extracts co-treated with Resveratrol] results in increased expression of C6ORF62 mRNA (PMID 23557933)
- [Plant Extracts co-treated with Resveratrol] results in decreased expression of C7ORF57 mRNA (PMID 23557933)
- [Plant Extracts co-treated with Resveratrol] results in decreased expression of C8G mRNA (PMID 23557933)
- [Plant Extracts co-treated with Resveratrol] results in increased expression of C8ORF44 mRNA (PMID 23557933)
- [Plant Extracts co-treated with Resveratrol] results in decreased expression of C8ORF74 mRNA (PMID 23557933)
- [Plant Extracts co-treated with Resveratrol] results in decreased expression of C8ORF82 mRNA (PMID 23557933)
- [Coumestrol co-treated with Resveratrol] results in increased expression of C9ORF40 mRNA (PMID 19167446)
- [Plant Extracts co-treated with Resveratrol] results in decreased expression of C9ORF50 mRNA (PMID 23557933)
- [Plant Extracts co-treated with Resveratrol] results in increased expression of C9ORF72 mRNA (PMID 23557933)
- [Coumestrol co-treated with Resveratrol] results in increased expression of CA2 mRNA (PMID 19167446)
- [Plant Extracts co-treated with Resveratrol] results in decreased expression of CA7 mRNA (PMID 23557933)
- [Plant Extracts co-treated with Resveratrol] results in decreased expression of CA9 mRNA (PMID 23557933)
- [Plant Extracts co-treated with Resveratrol] results in increased expression of CAAP1 mRNA (PMID 23557933)
- [Plant Extracts co-treated with Resveratrol] results in increased expression of CAB39 mRNA (PMID 23557933)
- [Plant Extracts co-treated with Resveratrol] results in decreased expression of CABP1 mRNA (PMID 23557933)
- [Plant Extracts co-treated with Resveratrol] results in decreased expression of CACNA1S mRNA (PMID 23557933)
- [Plant Extracts co-treated with Resveratrol] results in decreased expression of CACNG1 mRNA (PMID 23557933)
- [Plant Extracts co-treated with Resveratrol] results in decreased expression of CACNG2 mRNA (PMID 23557933)
- [Plant Extracts co-treated with Resveratrol] results in decreased expression of CACNG5 mRNA (PMID 23557933)
- [Plant Extracts co-treated with Resveratrol] results in decreased expression of CACNG7 mRNA (PMID 23557933)
- [Plant Extracts co-treated with Resveratrol] results in decreased expression of CACNG8 mRNA (PMID 23557933)
- [Plant Extracts co-treated with Resveratrol] results in decreased expression of CACTIN mRNA (PMID 23557933)
- [Coumestrol co-treated with Resveratrol] results in increased expression of CACYBP mRNA (PMID 19167446)
- [Coumestrol co-treated with Resveratrol] results in increased expression of CALCR mRNA (PMID 19167446)
- [Plant Extracts co-treated with Resveratrol] results in increased expression of CALM2 mRNA (PMID 23557933)
- Resveratrol inhibits the reaction [Arsenic Trioxide results in increased expression of CALR protein] (PMID 25107562)
- [Plant Extracts co-treated with Resveratrol] results in increased expression of CALU mRNA (PMID 23557933)
- [Plant Extracts co-treated with Resveratrol] results in increased expression of CAMK2D mRNA (PMID 23557933)
- [Coumestrol co-treated with Resveratrol] results in decreased expression of CAMK2N1 mRNA (PMID 19167446)
- [Plant Extracts co-treated with Resveratrol] results in decreased expression of CAMK2N2 mRNA (PMID 23557933)
- 2-(4-morpholinyl)-8-phenyl-4H-1-benzopyran-4-one inhibits the reaction [Calcitriol promotes the reaction [Resveratrol results in increased expression of CAMP mRNA]] (PMID 24039193)
- 2-(4-morpholinyl)-8-phenyl-4H-1-benzopyran-4-one inhibits the reaction [Resveratrol promotes the reaction [Calcitriol results in increased expression of CAMP mRNA]] (PMID 24039193)
- AZD 6244 promotes the reaction [Calcitriol promotes the reaction [Resveratrol results in increased expression of CAMP mRNA]] (PMID 24039193)
- AZD 6244 promotes the reaction [Resveratrol promotes the reaction [Calcitriol results in increased expression of CAMP mRNA]] (PMID 24039193)
- calcipotriene promotes the reaction [Resveratrol results in increased expression of CAMP mRNA] (PMID 24039193)
- Calcitriol promotes the reaction [Resveratrol results in increased expression of CAMP mRNA] (PMID 24039193)
- Calcitriol promotes the reaction [Resveratrol results in increased expression of CAMP protein] (PMID 24039193)
- paricalcitol promotes the reaction [Resveratrol results in increased expression of CAMP mRNA] (PMID 24039193)
- Resveratrol promotes the reaction [Calcitriol results in increased expression of CAMP mRNA] (PMID 24039193)
- Resveratrol promotes the reaction [Calcitriol results in increased expression of CAMP protein] (PMID 24039193)
- SB 203580 promotes the reaction [Calcitriol promotes the reaction [Resveratrol results in increased expression of CAMP mRNA]] (PMID 24039193)
- SB 203580 promotes the reaction [Resveratrol promotes the reaction [Calcitriol results in increased expression of CAMP mRNA]] (PMID 24039193)
- [Plant Extracts co-treated with Resveratrol] results in decreased expression of CAMSAP3 mRNA (PMID 23557933)
- [Plant Extracts co-treated with Resveratrol] results in decreased expression of CAMTA2 mRNA (PMID 23557933)
- [Plant Extracts co-treated with Resveratrol] results in increased expression of CAND1 mRNA (PMID 23557933)
- Resveratrol inhibits the reaction [Arsenic Trioxide results in increased expression of CANX protein] (PMID 25107562)
- [Plant Extracts co-treated with Resveratrol] results in decreased expression of CAPN15 mRNA (PMID 23557933)
- [Plant Extracts co-treated with Resveratrol] results in increased expression of CAPN3 mRNA (PMID 23557933)
- [Plant Extracts co-treated with Resveratrol] results in decreased expression of CAPN6 mRNA (PMID 23557933)
- [Plant Extracts co-treated with Resveratrol] results in increased expression of CAPRIN1 mRNA (PMID 23557933)
- [Plant Extracts co-treated with Resveratrol] results in decreased expression of CARD14 mRNA (PMID 23557933)
- [Plant Extracts co-treated with Resveratrol] results in increased expression of CARF mRNA (PMID 23557933)
- [Plant Extracts co-treated with Resveratrol] results in increased expression of CARS2 mRNA (PMID 23557933)
- [Plant Extracts co-treated with Resveratrol] results in decreased expression of CASKIN1 mRNA (PMID 23557933)
- [Plant Extracts co-treated with Resveratrol] results in decreased expression of CASKIN2 mRNA (PMID 23557933)
- [aspartyl-glutamyl-valyl-aspartal results in decreased activity of CASP3 protein] promotes the reaction [[tyrosyl-valyl-alanyl-aspartal results in decreased activity of CASP1 protein] which results in decreased susceptibility to Resveratrol] (PMID 9680369)
- [Plant Extracts co-treated with Resveratrol] results in increased expression of CASP1 mRNA (PMID 23557933)
- Resveratrol inhibits the reaction [[Adenosine Triphosphate co-treated with Lipopolysaccharides] results in increased expression of CASP1 mRNA] (PMID 24149798)
- Resveratrol inhibits the reaction [[Adenosine Triphosphate co-treated with Lipopolysaccharides] results in increased secretion of and results in increased activity of CASP1 protein] (PMID 24149798)
- Resveratrol inhibits the reaction [[nickel chloride results in increased abundance of Nickel] which results in increased cleavage of CASP1 protein] (PMID 31943712)
- Resveratrol inhibits the reaction [Oxygen deficiency results in increased expression of CASP1 mRNA] (PMID 23452621)
- [tyrosyl-valyl-alanyl-aspartal results in decreased activity of CASP1 protein] promotes the reaction [[aspartyl-glutamyl-valyl-aspartal results in decreased activity of CASP3 protein] which results in decreased susceptibility to Resveratrol] (PMID 9680369)
- [tyrosyl-valyl-alanyl-aspartal results in decreased activity of CASP1 protein] which results in decreased susceptibility to Resveratrol (PMID 9680369)
- [benzyloxycarbonyl-alanyl-glutamyl-valyl-aspartic acid fluoromethyl ketone results in decreased activity of CASP10 protein] which results in decreased susceptibility to Resveratrol (PMID 19561642)
- Resveratrol promotes the reaction [FAS protein binds to CASP10 protein] (PMID 12902349)
- Resveratrol results in increased localization of and results in increased activity of CASP10 protein (PMID 19561642)
- CASP12 mutant form inhibits the reaction [Resveratrol results in increased cleavage of PARP1 protein] (PMID 24264887)
- Resveratrol inhibits the reaction [Ethanol results in increased activity of CASP12 protein] (PMID 24224909)
- Resveratrol inhibits the reaction [Ethanol results in increased expression of CASP12 protein modified form] (PMID 24224909)
- Resveratrol inhibits the reaction [Thapsigargin results in increased activity of CASP12 protein] (PMID 24224909)
- Resveratrol inhibits the reaction [Tunicamycin results in increased activity of CASP12 protein] (PMID 24224909)
- N-(2-cyclohexyloxy-4-nitrophenyl)methanesulfonamide inhibits the reaction [Resveratrol results in increased expression of CASP2 mRNA] (PMID 29242151)
- [Resveratrol co-treated with TNFSF10 protein] results in increased activity of CASP2 protein (PMID 15763656)
- Resveratrol results in increased cleavage of and results in increased activity of CASP2 protein (PMID 16617056)
- SUMO1 protein affects the reaction [N-(2-cyclohexyloxy-4-nitrophenyl)methanesulfonamide inhibits the reaction [Resveratrol results in increased expression of CASP2 mRNA]] (PMID 29242151)
- SUMO1 protein affects the reaction [Resveratrol results in increased expression of CASP2 mRNA] (PMID 29242151)
- 2-(4-morpholinyl)-8-phenyl-4H-1-benzopyran-4-one promotes the reaction [Resveratrol results in increased activity of CASP3 protein] (PMID 19827268)
- Acetylcysteine inhibits the reaction [Arsenic Trioxide promotes the reaction [Resveratrol results in increased expression of CASP3 protein]] (PMID 26772155)
- Acetylcysteine inhibits the reaction [Resveratrol promotes the reaction [Arsenic Trioxide results in increased expression of CASP3 protein]] (PMID 26772155)
- Acetylcysteine inhibits the reaction [Resveratrol results in increased activity of CASP3 protein] (PMID 26549478)
- Acetylcysteine inhibits the reaction [Resveratrol results in increased expression of CASP3 protein] (PMID 26772155)
- Arsenic Trioxide promotes the reaction [Resveratrol results in increased expression of CASP3 protein] (PMID 26772155)
